Pathway: XMP biosynthesis via salvage pathway
Organism: Salmonella paratyphi B (strain ATCC BAA-1250 / SPB7)

Class: Purine metabolism

Sub-pathway: XMP from xanthine
Step 1 of 1: Xanthine-guanine phosphoribosyltransferase, gene gpt (SPAB_03285), UniProt A9MY09, EC 2.4.2.-, 2.4.2.22
  guanine + 5-phospho-alpha-D-ribose 1-diphosphate => GMP + diphosphate [RHEA:25424]
  xanthine + 5-phospho-alpha-D-ribose 1-diphosphate => XMP + diphosphate [RHEA:10800]
  hypoxanthine + 5-phospho-alpha-D-ribose 1-diphosphate => IMP + diphosphate [RHEA:17973]
  Cofactors: Mg(2+)
  Location: Cell inner membrane; Peripheral membrane protein
  Evidence for the pathway: by sequence model
